Flotetuzumab (USAN/INN)
KEGG drug D11306

Properties:
Formula: C2618H4040N704O813S16
Exact mass: 58861.1960
Mol weight: 58897.39
Type: Peptide Bispecific antibody
Sequence: (A chain) DFVMTQSPDS LAVSLGERVT MSCKSSQSLL NSGNQKNYLT WYQQKPGQPP KLLIYWASTR ESGVPDRFSG SGSGTDFTLT ISSLQAEDVA VYYCQNDYSY PYTFGQGTKL EIKGGGSGGG GEVQLVESGG GLVQPGGSLR LSCAASGFTF STYAMNWVRQ APGKGLEWVG RIRSKYNNYA TYYADSVKDR FTISRDDSKN SLYLQMNSLK TEDTAVYYCV RHGNFGNSYV SWFAYWGQGT LVTVSSGGCG GGKVAALKEK VAALKEKVAA LKEKVAALKE (B chain) XAVVTQEPSL TVSPGGTVTL TCRSSTGAVT TSNYANWVQQ KPGQAPRGLI GGTNKRAPWT PARFSGSLLG GKAALTITGA QAEDEADYYC ALWYSNLWVF GGGTKLTVLG GGGSGGGGEV QLVQSGAELK KPGASVKVSC KASGYTFTDY YMKWVRQAPG QGLEWIGDII PSNGATFYNQ KFKGRVTITV DKSTSTAYME LSSLRSEDTA VYYCARSHLL RASWFAYWGQ GTLVTVSSGG CGGGEVAALE KEVAALEKEV AALEKEVAAL EK (Disulfide bridge: A23-A94, A143-A219, A249-B241, B22-B90, B140-B214)

Efficacy:
Antineoplastic

Targets:
IL3RA (CD123)
CD3

Pathways of the targets:
Hematopoietic cell lineage (hsa04640)

Classification:
Target-based classification of drugs > Signaling molecules and receptors > Cytokine receptors > Interleukin receptors > IL3RA (CD123)
Target-based classification of drugs > Cell surface molecules and ligands > Other cell surface molecules > CD molecules > CD3

Comment:
Treatment of hematologic malignancies

Cross-references:
CAS: 1664355-28-5
PubChem: 384585284
